# WNT9A
Organism: Homo sapiens
Protein name: Protein Wnt-9a

Receptors in cell-cell communication lists:
1. FZD1+LRP6: listed by CellCall (via LIANA), CellChatDB (via LIANA), CellChatDB v2, Cellinker (via LIANA), ICELLNET v2, LIANA consensus, OmniPath ligrecextra; WNT signalling; secreted signaling; KEGG: hsa04310; Wnt pathway; PMID 23209147, 28733458
2. FZD10+LRP6: listed by CellCall (via LIANA), CellChatDB (via LIANA), CellChatDB v2, Cellinker (via LIANA), ICELLNET v2, LIANA consensus, OmniPath ligrecextra; WNT signalling; secreted signaling; KEGG: hsa04310; Wnt pathway; PMID 23209147, 28733458
3. FZD4+LRP6: listed by CellCall (via LIANA), CellChatDB (via LIANA), CellChatDB v2, Cellinker (via LIANA), ICELLNET v2, LIANA consensus, OmniPath ligrecextra; WNT signalling; secreted signaling; KEGG: hsa04310; Wnt pathway; PMID 23209147, 28733458
4. FZD5+LRP6: listed by CellCall (via LIANA), CellChatDB (via LIANA), CellChatDB v2, Cellinker (via LIANA), ICELLNET v2, LIANA consensus, OmniPath ligrecextra; WNT signalling; secreted signaling; KEGG: hsa04310; Wnt pathway; PMID 23209147, 28733458
5. FZD8+LRP6: listed by CellCall (via LIANA), CellChatDB (via LIANA), CellChatDB v2, Cellinker (via LIANA), ICELLNET v2, LIANA consensus, OmniPath ligrecextra; WNT signalling; secreted signaling; KEGG: hsa04310; Wnt pathway; PMID 23209147, 28733458
6. FZD1+LRP5: listed by CellCall (via LIANA), CellChatDB (via LIANA), CellChatDB v2, ICELLNET v2, LIANA consensus, OmniPath ligrecextra; WNT signalling; secreted signaling; KEGG: hsa04310; Wnt pathway; PMID 23209147, 28733458
7. FZD10+LRP5: listed by CellCall (via LIANA), CellChatDB (via LIANA), CellChatDB v2, ICELLNET v2, LIANA consensus, OmniPath ligrecextra; WNT signalling; secreted signaling; KEGG: hsa04310; Wnt pathway; PMID 23209147, 28733458
8. FZD2+LRP6: listed by CellCall (via LIANA), CellChatDB (via LIANA), CellChatDB v2, Cellinker (via LIANA), LIANA consensus, OmniPath ligrecextra; WNT signalling; secreted signaling; KEGG: hsa04310; PMID 23209147
9. FZD3+LRP6: listed by CellCall (via LIANA), CellChatDB (via LIANA), CellChatDB v2, Cellinker (via LIANA), LIANA consensus, OmniPath ligrecextra; WNT signalling; secreted signaling; KEGG: hsa04310; PMID 23209147
10. FZD4+LRP5: listed by CellCall (via LIANA), CellChatDB (via LIANA), CellChatDB v2, ICELLNET v2, LIANA consensus, OmniPath ligrecextra; WNT signalling; secreted signaling; KEGG: hsa04310; Wnt pathway; PMID 23209147, 28733458
11. FZD5+LRP5: listed by CellCall (via LIANA), CellChatDB (via LIANA), CellChatDB v2, ICELLNET v2, LIANA consensus, OmniPath ligrecextra; WNT signalling; secreted signaling; KEGG: hsa04310; Wnt pathway; PMID 23209147, 28733458
12. FZD6+LRP6: listed by CellCall (via LIANA), CellChatDB (via LIANA), CellChatDB v2, Cellinker (via LIANA), LIANA consensus, OmniPath ligrecextra; WNT signalling; secreted signaling; KEGG: hsa04310; PMID 23209147
13. FZD7+LRP6: listed by CellCall (via LIANA), CellChatDB (via LIANA), CellChatDB v2, Cellinker (via LIANA), LIANA consensus, OmniPath ligrecextra; WNT signalling; secreted signaling; KEGG: hsa04310; PMID 23209147
14. FZD8+LRP5: listed by CellCall (via LIANA), CellChatDB (via LIANA), CellChatDB v2, ICELLNET v2, LIANA consensus, OmniPath ligrecextra; WNT signalling; secreted signaling; KEGG: hsa04310; Wnt pathway; PMID 23209147, 28733458
15. FZD9+LRP6: listed by CellCall (via LIANA), CellChatDB (via LIANA), CellChatDB v2, Cellinker (via LIANA), LIANA consensus, OmniPath ligrecextra; WNT signalling; secreted signaling; KEGG: hsa04310; PMID 23209147
16. FZD2+LRP5: listed by CellCall (via LIANA), CellChatDB (via LIANA), CellChatDB v2, LIANA consensus, OmniPath ligrecextra; WNT signalling; secreted signaling; KEGG: hsa04310; PMID 23209147
17. FZD3+LRP5: listed by CellCall (via LIANA), CellChatDB (via LIANA), CellChatDB v2, LIANA consensus, OmniPath ligrecextra; WNT signalling; secreted signaling; KEGG: hsa04310; PMID 23209147
18. FZD6+LRP5: listed by CellCall (via LIANA), CellChatDB (via LIANA), CellChatDB v2, LIANA consensus, OmniPath ligrecextra; WNT signalling; secreted signaling; KEGG: hsa04310; PMID 23209147
19. FZD7+LRP5: listed by CellCall (via LIANA), CellChatDB (via LIANA), CellChatDB v2, LIANA consensus, OmniPath ligrecextra; WNT signalling; secreted signaling; KEGG: hsa04310; PMID 23209147
20. FZD9+LRP5: listed by CellCall (via LIANA), CellChatDB (via LIANA), CellChatDB v2, LIANA consensus, OmniPath ligrecextra; WNT signalling; secreted signaling; KEGG: hsa04310; PMID 23209147
21. LRP5 (Low-density lipoprotein receptor-related protein 5): listed by CellCall (via LIANA), Cellinker (via LIANA), ConnectomeDB2025, NicheNet v1, NicheNet v2; predicted; PMID 33545636
22. LRP6 (Low-density lipoprotein receptor-related protein 6): listed by CellCall (via LIANA), Cellinker (via LIANA), ConnectomeDB2025, NicheNet v1, NicheNet v2; predicted; PMID 20713706, 33545636
23. FZD1 (Frizzled-1): listed by ConnectomeDB2025, Kirouac 2010 (via LIANA), NicheNet v2, OmniPath ligrecextra; stimulation; PMID 28733458
24. FZD10 (Frizzled-10): listed by CellCall (via LIANA), ConnectomeDB2025, NicheNet v2, connectomeDB2020; secreted ligand; PMID 28733458
25. FZD4 (Frizzled-4): listed by CellCall (via LIANA), ConnectomeDB2025, NicheNet v2, connectomeDB2020; secreted ligand; PMID 28733458
26. MUSK (Muscle, skeletal receptor tyrosine-protein kinase): listed by ConnectomeDB2025, NicheNet v1, NicheNet v2; inferred from the human pair; predicted; PMID 22309736
27. CHRNA1 (Acetylcholine receptor subunit alpha): listed by NicheNet v1, NicheNet v2; predicted
28. FZD3 (Frizzled-3): listed by NicheNet v1, NicheNet v2; predicted
29. FZD5 (Frizzled-5): listed by ConnectomeDB2025, NicheNet v2; PMID 28733458
30. FZD8 (Frizzled-8): listed by ConnectomeDB2025, NicheNet v2; PMID 28733458
31. FZD9 (Frizzled-9): listed by ConnectomeDB2025, NicheNet v2; PMID 31110287
32. CER1 (Cerberus): listed by CellPhoneDB v5; Signaling by WNT inhibition; ligand-ligand; inhibitory; PMID 10067895
33. EGFR (Epidermal growth factor receptor): listed by ConnectomeDB2025; PMID 31110287
34. FRZB (Secreted frizzled-related protein 3): listed by CellPhoneDB v5; Signaling by WNT inhibition; ligand-ligand; inhibitory; PMID 12775774
35. FZD2 (Frizzled-2): listed by NicheNet v2
36. FZD6 (Frizzled-6): listed by NicheNet v2
37. FZD7 (Frizzled-7): listed by NicheNet v2
38. FZD9+LRP5+EGFR: listed by ICELLNET v2; Wnt pathway; PMID 31110287
39. FZD9+LRP6+EGFR: listed by ICELLNET v2; Wnt pathway; PMID 31110287
40. LRP5+FZD1: listed by CellPhoneDB v5; Signaling by WNT; ligand-receptor; PMID 24532711
41. LRP5+FZD10: listed by CellPhoneDB v5; Signaling by WNT; ligand-receptor; PMID 24532711
42. LRP5+FZD2: listed by CellPhoneDB v5; Signaling by WNT; ligand-receptor; PMID 24532711
43. LRP5+FZD3: listed by CellPhoneDB v5; Signaling by WNT; ligand-receptor; PMID 24532711
44. LRP5+FZD4: listed by CellPhoneDB v5; Signaling by WNT; ligand-receptor; PMID 24532711
45. LRP5+FZD5: listed by CellPhoneDB v5; Signaling by WNT; ligand-receptor; PMID 24532711
46. LRP5+FZD6: listed by CellPhoneDB v5; Signaling by WNT; ligand-receptor; PMID 24532711
47. LRP5+FZD7: listed by CellPhoneDB v5; Signaling by WNT; ligand-receptor; PMID 24532711
48. LRP5+FZD8: listed by CellPhoneDB v5; Signaling by WNT; ligand-receptor; PMID 24532711
49. LRP5+FZD9: listed by CellPhoneDB v5; Signaling by WNT; ligand-receptor; PMID 24532711
50. LRP6+FZD1: listed by CellPhoneDB v5; Signaling by WNT; ligand-receptor; PMID 24532711
51. LRP6+FZD10: listed by CellPhoneDB v5; Signaling by WNT; ligand-receptor; PMID 24532711
52. LRP6+FZD2: listed by CellPhoneDB v5; Signaling by WNT; ligand-receptor; PMID 24532711
53. LRP6+FZD3: listed by CellPhoneDB v5; Signaling by WNT; ligand-receptor; PMID 24532711
54. LRP6+FZD4: listed by CellPhoneDB v5; Signaling by WNT; ligand-receptor; PMID 24532711
55. LRP6+FZD5: listed by CellPhoneDB v5; Signaling by WNT; ligand-receptor; PMID 24532711
56. LRP6+FZD6: listed by CellPhoneDB v5; Signaling by WNT; ligand-receptor; PMID 24532711
57. LRP6+FZD7: listed by CellPhoneDB v5; Signaling by WNT; ligand-receptor; PMID 24532711
58. LRP6+FZD8: listed by CellPhoneDB v5; Signaling by WNT; ligand-receptor; PMID 24532711
59. LRP6+FZD9: listed by CellPhoneDB v5; Signaling by WNT; ligand-receptor; PMID 24532711
60. PTK7 (Inactive tyrosine-protein kinase 7): listed by NicheNet v1; predicted
61. SFRP1 (Secreted frizzled-related protein 1): listed by CellPhoneDB v5; Signaling by WNT inhibition; ligand-ligand; inhibitory; PMID 12775774
62. SFRP2 (Secreted frizzled-related protein 2): listed by CellPhoneDB v5; Signaling by WNT inhibition; ligand-ligand; inhibitory; PMID 12775774
63. SFRP4 (Secreted frizzled-related protein 4): listed by CellPhoneDB v5; Signaling by WNT inhibition; ligand-ligand; inhibitory; PMID 12775774
64. SFRP5 (Secreted frizzled-related protein 5): listed by CellPhoneDB v5; Signaling by WNT inhibition; ligand-ligand; inhibitory; PMID 12775774
65. WIF1 (Wnt inhibitory factor 1): listed by CellPhoneDB v5; Signaling by WNT inhibition; ligand-ligand; inhibitory; PMID 12775774